Curated chemical-gene interactions, Comparative Toxicogenomics Database
Organism: Leucopleurus acutus

The compound binds to protein:
- MT1, MT2 (PMID 11912049)

Compound: Zinc (MeSH D015032)
